Pathway: CTP biosynthesis via de novo pathway
Organism: Burkholderia multivorans (strain ATCC 17616 / 249)

Class: Pyrimidine metabolism

Sub-pathway: CTP from UDP
Step 2 of 2: CTP synthase, gene pyrG (Bmul_1161), UniProt A9AGW0, EC 6.3.4.2
  UTP + L-glutamine + ATP + H2O = CTP + L-glutamate + ADP + phosphate + 2 H(+) [RHEA:26426]
  L-glutamine + H2O = L-glutamate + NH4(+) [RHEA:15889]
  UTP + NH4(+) + ATP = CTP + ADP + phosphate + 2 H(+) [RHEA:16597]
  Regulation: Allosterically activated by GTP, when glutamine is the substrate; GTP has no effect on the reaction when ammonia is the substrate. The allosteric effector GTP functions by stabilizing the protein conformation that binds the tetrahedral intermediate(s) formed during glutamine hydrolysis. Inhibited by the product CTP, via allosteric rather than competitive inhibition.
  Evidence for the pathway: by sequence model
